MNXR121221: N-terminal methionine N(alpha)-acetyltransferase NatE

Reaction: acetyl-CoA (MNXM1104266) + N-terminal L-methionyl-L-alanine residue (MNXM163482) = N-terminal N(alpha)-acetyl-L-methionyl-L-alanine residue (MNXM163498) + CoA (MNXM727276)
Not balanced or not checked.
EC numbers: 2.3.1.258 (N-terminal methionine N(alpha)-acetyltransferase NatE)

The same reaction in each source database:
- MetaCyc RXN-17869: acetyl-CoA + an N-terminal-L-methionyl-L-alanyl-[protein] => an N-terminal-Nalpha-acetyl-L-methionyl-L-alanyl-[protein] + coenzyme A + H+
